FYVE, RhoGEF and PH domain containing 5/6
KEGG ortholog K05724
Symbol: FGD5_6

[Functional classification]
- KEGG Orthology (KO) > Brite Hierarchies > Protein families: signaling and cellular processes > Domain-containing proteins not elsewhere classified
- Domain-containing proteins not elsewhere classified > Pleckstrin homology (PH) domain-containing proteins > Dbl-Like RhoGEF family proteins

[Genes in model organisms]
- Homo sapiens (human): FGD5, FGD6
- Mus musculus (house mouse): Fgd6, Fgd5
- Rattus norvegicus (rat): Fgd5, Fgd6
- Danio rerio (zebrafish): fgd5a, fgd5b, fgd6

[References]
- Nakanishi H and Takai Y. Frabin and other related Cdc42-specific guanine nucleotide exchange factors couple the actin cytoskeleton with the plasma membrane. J Cell Mol Med 12:1169-76 (2008) PMID:18410521
- Kurogane Y et al. FGD5 mediates proangiogenic action of vascular endothelial growth factor in human vascular endothelial cells. Arterioscler Thromb Vasc Biol 32:988-96 (2012) PMID:22328776
